Glyoxylate and Dicarboxylate metabolism (SABIO-RK pathway)
Class: Carbohydrate Metabolism

1. NADP+ + (R)-3-Hydroxybutanoyl-CoA <-> H+ + NADPH + Acetoacetyl-CoA
   acetoacetyl-CoA reductase (EC 1.1.1.36): Mycobacterium smegmatis mabA (P71534)
   3-oxoacyl-[acyl-carrier-protein] reductase (EC 1.1.1.100): Spinacia oleracea
2. (R)-3-Hydroxybutanoyl-CoA <-> H2O + Crotonoyl-CoA
   enoyl-CoA hydratase 2 (EC 4.2.1.119): Aeromonas caviae phaJ (O32472); Rhodospirillum rubrum phaJ (Q2RQ36)
3. NAD+ + H2O + Glyoxal <-> NADH + H+ + Glyoxylate
   2-oxoaldehyde dehydrogenase (NAD+) (EC 1.2.1.23): Ovis aries
4. H2O + NADP+ + Glyoxal <-> H+ + NADPH + Glyoxylate
   2-oxoaldehyde dehydrogenase (NADP+) (EC 1.2.1.49): Ovis aries
5. L-Tartrate <-> meso-Tartrate
6. L-Tartrate <-> H2O + Oxaloacetate
7. NAD+ + L-Tartrate <-> NADH + H+ + 2-Hydroxy-3-oxosuccinate
8. Glyoxylate + Propanoyl-CoA <-> L-erythro-3-Methylmalyl-CoA
   malyl-CoA lyase (EC 4.1.3.24): Haloarcula marismortui aceB (Q5V0X0), citE1 (Q5V463); Rhodobacter sphaeroides mcl1 (Q3J5L6)
   cofactors: Mg2+
9. ATP + Hydrogencarbonate + Propanoyl-CoA <-> ADP + Phosphate + (S)-2-Methyl-3-oxopropanoyl-CoA
   propionyl-CoA carboxylase (EC 6.4.1.3): Homo sapiens PCCA (P05165), PCCB (P05166)
   acetyl-CoA carboxylase (EC 6.4.1.2): Alopecurus myosuroides; Festuca rubra; Zea mays
10. 4-Hydroxy-2-oxoglutarate <-> Pyruvate + Glyoxylate
   4-hydroxy-2-oxoglutarate aldolase (EC 4.1.3.16): Bos taurus HOGA1 (Q0P5I5)
   4-hydroxy-4-methyl-2-oxoglutarate aldolase (EC 4.1.3.17): Pseudomonas putida Pput_1361 (A5W059)
   cofactors: Mg2+; Mn2+
11. Coenzyme A + 3-Ethylmalate <-> H2O + Glyoxylate + Butanoyl-CoA
12. ATP + Coenzyme A + Acetate <-> Diphosphate + AMP + Acetyl-CoA
   acetate---CoA ligase (EC 6.2.1.1): Bacillus subtilis acsA (P39062); Escherichia coli acs (P27550), acs (Q8FAY8), acs (Q8X5T5); Methanothermobacter thermautotrophicus; Methanothrix thermoacetophila acsA (A0B8F1); Saccharomyces cerevisiae ACS2 (P52910), ACS1 (Q01574); Salmonella enterica acs (Q8ZKF6)
   propionate---CoA ligase (EC 6.2.1.17): Ralstonia solanacearum prpE (Q8XZ86); Salmonella enterica
   cofactors: Mg2+
13. NAD+ + H2O + Hydroxypyruvaldehyde <-> NADH + H+ + 3-Hydroxypyruvate
   2-oxoaldehyde dehydrogenase (NAD+) (EC 1.2.1.23): Ovis aries
14. H2O + NADP+ + Hydroxypyruvaldehyde <-> H+ + NADPH + 3-Hydroxypyruvate
   2-oxoaldehyde dehydrogenase (NADP+) (EC 1.2.1.49): Ovis aries
15. ATP + Coenzyme A + L-Malate <-> ADP + Phosphate + L-Malyl-CoA
16. NAD+ + L-Malate <-> NADH + H+ + Oxaloacetate
   malate dehydrogenase (EC 1.1.1.37): Aquaspirillum arcticum mdh (Q9ZF99); Bos taurus MDH2 (Q32LG3); Comamonas testosteroni; Corynebacterium glutamicum mdh (Q8NN33); Cryptococcus neoformans; Echinococcus granulosus; Escherichia coli mdh (P61889); Helicobacter pylori; Homo sapiens MDH1 (P40925); Methanocaldococcus jannaschii comC (Q58820), mdh (Q60176); Methanospirillum hungatei Mhun_1155 (Q2FPC3); Methanothermobacter thermautotrophicus; Methanothermus fervidus mdh (P16142); Mycobacterium bovis mdh (A1KI28); Mycobacterium tuberculosis mdh (P9WK13); Pisum sativum; Plasmodium falciparum Q6VVP7; Saccharomyces cerevisiae MDH2 (P22133); Schistosoma mansoni P37227; Sphyraena idiastes cMDH-S (Q90YZ9); Spinacia oleracea; Sus scrofa MDH2 (P00346), MDH1 (P11708); Talaromyces emersonii mdh1 (Q8TG27), mdh1 (Q8X1C8); Thermosulfidibacter takaii mdh (A0A0S3QTC6); Thermus thermophilus mdh (P10584); Triticum aestivum Q6XEB8; Zea mays
   malate dehydrogenase (NADP+) (EC 1.1.1.82): Escherichia coli; Zea mays P15719
   malate dehydrogenase [NAD(P)+] (EC 1.1.1.299): Methanothermobacter thermautotrophicus mdh (D9PVI7)
   L-lactate dehydrogenase (EC 1.1.1.27): Geobacillus stearothermophilus; Homo sapiens
   inhibitors (-): 2-Oxoglutarate; ADP; Gossypol; Heparin; Hycanthone; Malate
17. Coenzyme A + L-Malate <-> H2O + Acetyl-CoA + Glyoxylate
   malate synthase (EC 2.3.3.9): Fomitopsis palustris; Helicobacter pylori
18. H2O + N,N-Dimethylformamide <-> Formate + Dimethylamine
19. O2 + D-Ribulose 1,5-bisphosphate <-> 2-Phosphoglycolate + 3-Phospho-D-glycerate
   ribulose-bisphosphate carboxylase (EC 4.1.1.39): Bradyrhizobium diazoefficiens cbbS (Q9ZI33), cbbL (Q9ZI34)
20. O2 + D-Ribulose 1,5-bisphosphate <-> Glycerate 3-phosphate + 2-Phosphoglycolate
21. NAD+ + Glycol <-> NADH + H+ + Glycolaldehyde
   alcohol dehydrogenase (EC 1.1.1.1): Homo sapiens ADH1B (P00325), ADH1C (P00326), ADH1A (P07327), ADH4 (P08319)
   L-iditol 2-dehydrogenase (EC 1.1.1.14): Ovis aries SORD (P07846)
   glycerol dehydrogenase (EC 1.1.1.6): Escherichia coli
22. H2O + Formylkynurenine <-> Formate + L-Kynurenine
23. L-threo-3-Methylaspartate <-> L-Glutamate
   methylaspartate mutase (EC 5.4.99.1): Clostridium cochlearium glmE (P80077), glmS (P80078); Clostridium tetanomorphum glmS (Q05488), glmE (Q05509)
   cofactors: 5'-Deoxyadenosine; Cob(II)alamin; Coenzyme B12; Methylcobalamin
24. L-threo-3-Methylaspartate <-> NH3 + Mesaconate
25. Coenzyme A + 3-Propylmalate <-> H2O + Glyoxylate + Pentanoyl-CoA
26. NADP+ + CO2 + D-Glycerate <-> H+ + NADPH + 2-Hydroxy-3-oxosuccinate
27. NADP+ + D-Glycerate <-> H+ + NADPH + 2-Hydroxy-3-oxopropanoate
28. ATP + D-Glycerate <-> 2-Phospho-D-glycerate + ADP
   glycerate 2-kinase (EC 2.7.1.165): Escherichia coli garK (P23524); Picrophilus torridus gck (Q6KZ25)
   Phosphotransferases with an alcohol group as acceptor (EC 2.7.1): Thermotoga maritima
   cofactors: Mg2+
29. NADP+ + D-Glycerate <-> H+ + NADPH + 3-Hydroxypyruvate
   hydroxypyruvate reductase (EC 1.1.1.81): Bos taurus; Escherichia coli ghrB (P37666), ghrA (P75913); Rattus norvegicus Grhpr (B0BN46); Spinacia oleracea; Zea mays
   ketol-acid reductoisomerase (EC 1.1.1.86): Escherichia coli ilvC (P05793)
   glyoxylate reductase (NADP+) (EC 1.1.1.79): Saccharomyces cerevisiae
   cofactors: Mg2+
30. NAD+ + D-Glycerate <-> NADH + H+ + 2-Hydroxy-3-oxopropanoate
   2-hydroxy-3-oxopropionate reductase (EC 1.1.1.60): Escherichia coli garR (P0ABQ2), glxR (P77161); Haemophilus influenzae ltnD (P44979)
31. ATP + D-Glycerate <-> ADP + 3-Phospho-D-glycerate
   glycerate kinase (EC 2.7.1.31): Homo sapiens; Pisum sativum; Rattus norvegicus Glyctk (Q0VGK3); Secale cereale; Spinacia oleracea
   inhibitors (-): 2-Phospho-D-glycerate; Glycolate
   cofactors: Mg2+
32. NAD+ + D-Glycerate <-> NADH + H+ + 3-Hydroxypyruvate
   L-lactate dehydrogenase (EC 1.1.1.27): Geobacillus stearothermophilus ldh (P00344)
   hydroxypyruvate reductase (EC 1.1.1.81): Bos taurus; Rattus norvegicus Grhpr (B0BN46)
   inhibitors (-): NADP+
33. NAD+ + CO2 + D-Glycerate <-> NADH + H+ + 2-Hydroxy-3-oxosuccinate
34. (R)-2-Methyl-3-oxopropanoyl-CoA <-> Succinyl-CoA
   methylmalonyl-CoA mutase (EC 5.4.99.2): Homo sapiens MMUT (P22033); Propionibacterium freudenreichii subsp. shermanii mutA (P11652), mutB (P11653)
   cofactors: Coenzyme B12
35. (R)-2-Methyl-3-oxopropanoyl-CoA <-> (S)-2-Methyl-3-oxopropanoyl-CoA
   methylmalonyl-CoA epimerase (EC 5.1.99.1): Rattus norvegicus
   cofactors: Co2+
36. H2O + NADP+ + 2-Keto-3-deoxy-D-glucose <-> H+ + NADPH + 2-Dehydro-3-deoxy-D-gluconate
37. NAD+ + H2O + 2-Keto-3-deoxy-D-glucose <-> NADH + H+ + 2-Dehydro-3-deoxy-D-gluconate
38. Formate + Ferricytochrome b1 <-> CO2 + Ferrocytochrome b1
39. Isocitrate <-> Glyoxylate + Succinate
   isocitrate lyase (EC 4.1.3.1): Acinetobacter calcoaceticus aceA (P28467); Escherichia coli; Saccharomyces cerevisiae ICL1 (P28240); Zea mays
   cofactors: Mg2+
40. Isocitrate <-> H2O + cis-Aconitate
   aconitate hydratase (EC 4.2.1.3): Bacillus cereus; Escherichia coli acnA (P25516), acnB (P36683); Mycobacterium bovis; Mycobacterium smegmatis acnA (A0QX20); Mycobacterium tuberculosis; Trypanosoma brucei brucei ACO (Q9NJQ8)
   cofactors: [4Fe-4S] cluster
41. H2O + trans-2,3-Epoxysuccinate <-> meso-Tartrate
42. H2O + N-Formyl-L-methionine <-> L-Methionine + Formate
   peptide deformylase (EC 3.5.1.88): Escherichia coli def (P0A6K3)
   formylmethionine deformylase (EC 3.5.1.31): Rattus norvegicus
   acetylornithine deacetylase (EC 3.5.1.16): Escherichia coli argE (P23908)
   inhibitors (-): Poly(ethylene)glycol 1000
   cofactors: Co2+
43. 2 H+ + 2 Reduced ferredoxin <-> 2 Oxidized ferredoxin + Hydrogen
44. H2O + Formamide <-> NH3 + Formate
45. H2O + N-Formyl-L-aspartate <-> L-Aspartate + Formate
46. Coenzyme A + Citrate <-> H2O + Acetyl-CoA + Oxaloacetate
   homocitrate synthase (EC 2.3.3.14): Azotobacter vinelandii nifV (P05342); Saccharomyces cerevisiae LYS20 (P48570), LYS21 (Q12122)
   citrate (Si)-synthase (EC 2.3.3.1): Bos taurus CS (Q29RK1); Escherichia coli gltA (P0ABH7); Gallus gallus CS (P23007); Rattus norvegicus Cs (Q8VHF5); Saccharomyces cerevisiae CIT1 (P00890), CIT3 (P43635); Sus scrofa CS (P00889); Talaromyces trachyspermus; Teladorsagia circumcincta; Thermus thermophilus lys20 (O87198)
   citrate synthase (unknown stereospecificity) (EC 2.3.3.16): Acinetobacter calcoaceticus (subsp. anitratus) gltA (P20902); Arthrobacter sp. gltA (O34002); Azotobacter vinelandii; Bacillus subtilis citZ (P39120); Escherichia coli gltA (P0ABH7); Halobacterium volcanii citZ (D4GS06); Helicobacter pylori; Mycobacterium bovis; Mycobacterium smegmatis; Mycobacterium tuberculosis; Thermosulfidibacter takaii gltA (A0A0S3QTD0)
   citrate (Re)-synthase (EC 2.3.3.3): Clostridium kluyveri CKL_0973 (A5N6T4); Dehalococcoides mccartyi cbdbA1708 (P0DO96)
   activators (+): AMP; K+; KCl
   inhibitors (-): 2-Oxoglutarate; ADP; AMP; ATP; NADH; Propanoyl-CoA; Succinyl-CoA; p-Chloromercuribenzoate
   cofactors: Mn2+
47. Citrate <-> H2O + cis-Aconitate
   aconitate hydratase (EC 4.2.1.3): Bacillus cereus; Bos taurus; Escherichia coli acnA (P25516), acnB (P36683); Helicobacter pylori; Rattus norvegicus Aco1 (Q63270), Aco2 (Q9ER34); Sulfolobus acidocaldarius aceA (Q4J6V4), acnA (Q4J9H0); Trypanosoma brucei brucei ACO (Q9NJQ8)
   inhibitors (-): Fluorocitrate; Tricarballylate; trans-Aconitate
   cofactors: [4Fe-4S] cluster
48. H2O + N-Formyl-L-methionylaminoacyl-tRNA <-> Formate + L-Methionylaminoacyl-tRNA
49. H2O + N-Formyl-L-glutamate <-> L-Glutamate + Formate
50. H2O + L-Formylkynurenine <-> Formate + L-Kynurenine
   arylformamidase (EC 3.5.1.9): Cupriavidus metallidurans kynB (P0C8P4); Mus musculus Afmid (Q8K4H1)
51. Glycolate + Acceptor <-> Glyoxylate + Reduced acceptor
   (S)-2-hydroxy-acid oxidase (EC 1.1.3.15): Homo sapiens
52. 3-Oxalomalate <-> Glyoxylate + Oxaloacetate
53. CO2 + 2-Hydroxy-3-oxoadipate <-> Glyoxylate + 2-Oxoglutarate
54. 2 Glyoxylate <-> CO2 + 2-Hydroxy-3-oxopropanoate
   tartronate-semialdehyde synthase (EC 4.1.1.47): Escherichia coli gcl (P0AEP7)
   cofactors: FAD; Mg2+; Thiamine diphosphate
55. H2O + O2 + Glyoxylate <-> H2O2 + Oxalate
   (S)-2-hydroxy-acid oxidase (EC 1.1.3.15): Homo sapiens; Oryza sativa
56. NADP+ + Coenzyme A + Glyoxylate <-> H+ + NADPH + Oxalyl-CoA
57. L-Serine + Glyoxylate <-> Glycine + 3-Hydroxypyruvate
   serine---glyoxylate transaminase (EC 2.6.1.45): Arabidopsis thaliana AGT1 (Q56YA5); Hyphomicrobium methylovorum sgaA (O08374)
   cofactors: Pyridoxal phosphate
58. NAD+ + meso-Tartrate <-> NADH + H+ + Dihydroxyfumarate
59. NAD+ + meso-Tartrate <-> NADH + H+ + 2-Hydroxy-3-oxosuccinate
   tartrate dehydrogenase (EC 1.1.1.93): Sus scrofa
60. L-erythro-3-Methylmalyl-CoA <-> H2O + Mesaconyl-CoA
61. 2 Acetyl-CoA <-> Coenzyme A + Acetoacetyl-CoA
   acetyl-CoA C-acetyltransferase (EC 2.3.1.9): Arabidopsis thaliana PED1 (Q56WD9); Candida tropicalis PACTA (Q12598); Clostridium acetobutylicum thlA (P45359); Enterococcus faecalis EF_1364 (Q835L3), mvaE (Q9FD70); Helianthus annuus; Homo sapiens ACAT1 (P24752); Rattus norvegicus Acat1 (P17764), Acat2 (Q5XI22); Rhizobium sp. (Cicer); Sus scrofa LCTHIO (Q9TUF6); Thermus thermophilus; Zoogloea ramigera
   acetyl-CoA C-acyltransferase (EC 2.3.1.16): Candida tropicalis P33290; Escherichia coli fadA (P21151), fadB (P21177); Helianthus annuus; Mycobacterium tuberculosis fadA5 (I6XHI4), fadA6 (I6XHJ3); Rattus norvegicus Acaa1b (P07871), Scp2 (P11915), Acaa2 (P13437), Acaa1a (P21775)
   [acyl-carrier-protein] S-acetyltransferase (EC 2.3.1.38): Streptomyces collinus
   activators (+): K+; KCl; NaCl
   cofactors: Mg2+
62. 3-Hydroxypyruvate <-> CO2 + Glycolaldehyde
63. 3-Hydroxypyruvate <-> 2-Hydroxy-3-oxopropanoate
64. CO2 + 3-Hydroxypyruvate <-> Dihydroxyfumarate
65. NADH + H+ + 3-Hydroxypyruvate <-> NAD+ + Glycerate
   Acting on the CH-OH group of donors (EC 1.1): Enterococcus faecalis
   L-lactate dehydrogenase (EC 1.1.1.27): Homo sapiens; Plasmodium falciparum; Toxoplasma gondii
   hydroxypyruvate reductase (EC 1.1.1.81): Blautia hydrogenotrophica hpr (C0CMQ8); Bos taurus; Hyphomicrobium methylovorum Q59463
   D-lactate dehydrogenase (EC 1.1.1.28): Lactobacillus pentosus P26298; Lactobacillus plantarum
   glyoxylate reductase (EC 1.1.1.26): Thermococcus litoralis gyaR (Q9C4M5)
   glycerate dehydrogenase (EC 1.1.1.29): Spinacia oleracea; Zea mays
   L-serine 3-dehydrogenase (NAD+) (EC 1.1.1.387): Pseudomonas aeruginosa
   inhibitors (-): Dihydroxyfumarate
66. L-Malyl-CoA <-> Acetyl-CoA + Glyoxylate
   malyl-CoA lyase (EC 4.1.3.24): Haloarcula marismortui aceB (Q5V0X0), citE1 (Q5V463); Rhodobacter sphaeroides mcl1 (Q3J5L6)
   cofactors: Mg2+
67. NAD+ + Formate <-> NADH + H+ + CO2
   formate dehydrogenase (EC 1.17.1.9): Candida boidinii FDH1 (O13437)
   inhibitors (-): Cyanide; Thiocyanate
68. ATP + Formate + 5,6,7,8-Tetrahydrofolate <-> ADP + Phosphate + 10-Formyltetrahydrofolate
   formate---tetrahydrofolate ligase (EC 6.3.4.3): Leishmania major FTHS (Q4Q735); Methylobacterium extorquens fhs (Q83WS0); Pisum sativum; Sus scrofa
   inhibitors (-): 2,4-Diamino-6-(3,4-dichlorophenoxy)-quinazoline; 2,4-Diamino-6-benzyl-5-(3-phenylpropyl)-pyrimidine; 5,10-CO-THF; Methotrexate
69. ATP + Formate <-> ADP + Formyl phosphate
70. H2O + 2-Phosphoglycolate <-> Phosphate + Glycolate
   N-acylneuraminate-9-phosphatase (EC 3.1.3.29): Homo sapiens NANP (Q8TBE9)
   phosphoglycolate phosphatase (EC 3.1.3.18): Escherichia coli gph (P32662); Thermoplasma acidophilum Ta0175 (Q9HLQ2)
   cofactors: Mg2+
71. NAD+ + H2O + Glycolaldehyde <-> NADH + H+ + Glycolate
   aldehyde dehydrogenase (NAD+) (EC 1.2.1.3): Bos taurus; Equus caballus ALDH2 (P12762); Homo sapiens ALDH2 (P05091), ADH1A (P07327), ALDH9A1 (P49189); Rattus norvegicus Aldh1a1 (P51647)
   With NAD(+) or NADP(+) as acceptor (EC 1.2.1): Rattus norvegicus Q7M053
   glycolaldehyde dehydrogenase (EC 1.2.1.21): Escherichia coli aldA (P25553)
   aminobutyraldehyde dehydrogenase (EC 1.2.1.19): Escherichia coli patD (P77674)
   fluoroacetaldehyde dehydrogenase (EC 1.2.1.69): Streptomyces cattleya SCAT_0945 (F8JX40)
   aldehyde dehydrogenase [NAD(P)+] (EC 1.2.1.5): Saccharomyces cerevisiae
   aldehyde dehydrogenase (NADP+) (EC 1.2.1.4): Saccharomyces cerevisiae
   inhibitors (-): 2-Chloro-1-phenyl-ethanone; Acetophenone; Ca2+; Citral; Cu2+; Mn2+; Zn2+; cis-Citral; p-Hydroxymercuribenzoate
72. ATP + L-Glutamate + NH3 <-> ADP + Phosphate + L-Glutamine
   glutamate---ammonia ligase (EC 6.3.1.2): Anabaena azollae glnA (Q9RHZ1); Arabidopsis thaliana GLN1-1 (Q56WN1), GLN1-2 (Q8LCE1), GLN1-4 (Q9FMD9), GLN1-3 (Q9LVI8); Bacillus caldolyticus; Bacillus subtilis glnA (P12425), tnrA (Q45666); Canis familiaris; Escherichia coli glnA (P0A9C5); Homo sapiens GLUL (P15104); Hordeum vulgare P13564, Q06378; Medicago truncatula O04998; Oryza sativa GLN1-2 (P14654), GLN1-1 (P14656); Phaseolus vulgaris P04771; Pseudomonas taetrolens; Ruminococcus albus; Zea mays GLN6 (P38559), GLN5 (P38562)
   glutamate---methylamine ligase (EC 6.3.4.12): Methylovorus mays A9ZPH9
   activators (+): Magnesium chloride; Mg2+; Mn2+; MnCl2
   inhibitors (-): AMP; L-Methionine sulfoximine; Phosphinothricin
   cofactors: Mg2+; Mn2+
73. Succinyl-CoA + Oxalate <-> Succinate + Oxalyl-CoA
74. NAD+ + Hydrogen <-> NADH + H+
75. Glycine + 2-Oxoglutarate <-> L-Glutamate + Glyoxylate
   glycine transaminase (EC 2.6.1.4): Arabidopsis thaliana GGAT1 (Q9LR30), GGAT2 (Q9S7E9)
   kynurenine---oxoglutarate transaminase (EC 2.6.1.7): Homo sapiens AADAT (Q8N5Z0)
   cofactors: Pyridoxal phosphate
76. Oxalate <-> CO2 + Formate
   oxalate decarboxylase (EC 4.1.1.2): Bacillus subtilis oxdC (O34714)
   cofactors: Mn2+
77. O2 + Oxalate <-> 2 CO2 + H2O2
   oxalate oxidase (EC 1.2.3.4): Hordeum vulgare P45850
   cofactors: Mn2+
78. ATP + Coenzyme A + Oxalate <-> Diphosphate + AMP + Oxalyl-CoA
79. Oxalyl-CoA <-> CO2 + Formyl-CoA
   oxalyl-CoA decarboxylase (EC 4.1.1.8): Oxalobacter formigenes oxc (P40149)
   cofactors: Thiamine diphosphate
80. H2O + Glycine + 5,10-Methylenetetrahydrofolate <-> L-Serine + 5,6,7,8-Tetrahydrofolate
   glycine hydroxymethyltransferase (EC 2.1.2.1): Arabidopsis thaliana SHM4 (O23254), SHM2 (Q94C74), SHM3 (Q94JQ3); Bombyx mori 692975 (Q2F5L3); Escherichia coli glyA (P0A825); Geobacillus stearothermophilus glyA (Q7SIB6); Glycine max; Homo sapiens SHMT1 (P34896), SHMT2 (P34897); Macaca radiata; Oryctolagus cuniculus SHMT1 (P07511); Ovis aries SHMT1 (P35623); Plasmodium falciparum SHMT (Q8I566); Plasmodium vivax A5K8L9; Rattus norvegicus Shmt2 (Q5U3Z7), Shmt1 (Q6TXG7); Trypanosoma cruzi V5BBD6; Vigna radiata
   activators (+): L-Lysine; L-Methionine; NADH; Thiamine monophosphate
   inhibitors (-): 5,10-Methenyltetrahydrofolate; 5-Methyltetrahydrofolate; AMP; ATP; Aminopterin; Cycloserine; Dichloromethotrexate; Folate; Glycine; Methotrexate
   cofactors: Pyridoxal phosphate
81. NAD+ + Glycine + 5,6,7,8-Tetrahydrofolate <-> NADH + H+ + CO2 + NH3 + 5,10-Methylenetetrahydrofolate
   aminomethyltransferase (EC 1.4.4.2 1.8.1.4 2.1.2.10): Canis familiaris DLD (P49819), AMT (Q9TSZ7); Homo sapiens DLD (P09622), GLDC (P23378), GCSH (P23434), AMT (P48728); Oryctolagus cuniculus GCSH (Q9N121); Rattus norvegicus Gcsh (Q5I0P2), Amt (Q5XI85), Dld (Q6P6R2)
   aminomethyltransferase (EC 2.1.2.10): Pisum sativum
   dihydrolipoyl dehydrogenase (EC 1.4.4.2 2.1.2.10 1.8.1.4): Pisum sativum GDCSH (P16048), GDCSP (P26969), LPD (P31023), GDCST (P49364)
   cofactors: H protein
82. Dihydroxyfumarate <-> 2-Hydroxy-3-oxosuccinate
83. Dihydroxyfumarate <-> CO2 + 2-Hydroxy-3-oxopropanoate
84. H2O + 10-Formyltetrahydrofolate <-> Formate + 5,6,7,8-Tetrahydrofolate
   formyltetrahydrofolate deformylase (EC 3.5.1.10): Sus scrofa
85. O2 + Glycolate <-> Glyoxylate + H2O2
   (S)-2-hydroxy-acid oxidase (EC 1.1.3.15): Brassica rapa subsp. chinensis; Homo sapiens; Oryza sativa; Zea mays
   cofactors: FAD; Riboflavin-5-phosphate
86. NAD+ + Glycolate <-> NADH + H+ + Glyoxylate
   glyoxylate reductase (NADP+) (EC 1.1.1.79): Rattus norvegicus Grhpr (B0BN46); Zea mays
   D-lactate dehydrogenase (EC 1.1.1.28): Lactobacillus delbrueckii subsp. bulgaricus ldhA (P26297); Lactobacillus helveticus P30901
   glycerol-3-phosphate dehydrogenase (NAD+) (EC 1.1.1.8): Oryctolagus cuniculus GPD1 (P08507)
   glyoxylate reductase (EC 1.1.1.26): Saccharomyces cerevisiae; Spinacia oleracea; Thermococcus litoralis gyaR (Q9C4M5); Zea mays
   hydroxypyruvate reductase (EC 1.1.1.81): Hyphomicrobium methylovorum Q59463
   inhibitors (-): 1,4-Dithiothreitol
87. NADP+ + Glycolate <-> H+ + NADPH + Glyoxylate
   glyoxylate reductase (NADP+) (EC 1.1.1.79): Arabidopsis thaliana GLYR2 (F4I907); Escherichia coli; Rattus norvegicus Grhpr (B0BN46); Saccharomyces cerevisiae; Spinacia oleracea; Zea mays
   glyoxylate reductase (EC 1.1.1.26): Zea mays
   inhibitors (-): Sulfate
88. H2O + Formyl-CoA <-> Coenzyme A + Formate
89. NADP+ + 5,10-Methylenetetrahydrofolate <-> H+ + NADPH + 5,10-Methenyltetrahydrofolate
   methylenetetrahydrofolate dehydrogenase (NADP+) (EC 1.5.1.5): Escherichia coli folD (P24186); Leishmania major Q4Q9F9; Photobacterium phosphoreum folD (P51696); Sus scrofa
   methylenetetrahydrofolate dehydrogenase (NAD+) (EC 1.5.1.15): Homo sapiens MTHFD2 (P13995)
   inhibitors (-): 3-Aminopyridine adenine dinucleotide phosphate; Diethyl pyrocarbonate; Folate; NAD+
   cofactors: Mg2+; Phosphate
90. H2O + 5,10-Methenyltetrahydrofolate <-> H+ + 10-Formyltetrahydrofolate
   methenyltetrahydrofolate cyclohydrolase (EC 3.5.4.9): Oryctolagus cuniculus; Photobacterium phosphoreum folD (P51696); Sus scrofa
   inhibitors (-): ATP; Folate; NAD+; NADP+
91. 2 H2O2 <-> 2 H2O + O2
   Peroxidase (EC 1.11.1): Rattus norvegicus
   catalase (EC 1.11.1.6): Aspergillus niger catR (P55303); Bacillus altitudinis W6AYH3; Bacteroides fragilis katA (P45737); Bordetella pertussis katA (P0A323); Bos taurus CAT (P00432); Brucella abortus katA (P0A327); Burkholderia pseudomallei; Escherichia coli katE (P21179); Helicobacter pylori katA (P77872); Homo sapiens CAT (P04040); Listeria seeligeri kat (P24168); Micrococcus luteus katA (P29422); Neurospora crassa cat-1 (Q9C168); Proteus mirabilis katA (P42321); Pseudomonas aeruginosa katB (Q59635); Pseudomonas syringae katB (P46206); Saccharomyces cerevisiae; Serratia marcescens; Synechocystis sp. katG (P73911); Thermus thermophilus; Xanthomonas campestris
   monophenol monooxygenase (EC 1.14.18.1): Agaricus bisporus PPO2 (O42713); Concholepas concholepas P84619, P84620
   catalase-peroxidase (EC 1.11.1.21): Escherichia coli katG (P13029); Mycobacterium smegmatis; Mycobacterium tuberculosis
   inhibitors (-): 3-Amino-1,2,4-triazole; Azide; Cyanide; Hydroxylamine; O-Ethyl hydroxylamine; O-Methyl hydroxylamine; o-Dianisidine
   cofactors: Heme; Mn2+